iron metabolism in Escherichia coli IHE3034
Subsystem of iECOK1_1307, a genome-scale metabolic model of Escherichia coli IHE3034. It holds 2 reactions and 2 genes.

1. Iron transporter (FEex)
   Iron [extracellular space] ⇌ Iron [periplasm]
   Genes: ECOK1_2147 or ECOK1_2146

2. Iron transporter (FEpp)
   Iron [periplasm] ⇌ Iron [cytosol]
   Genes: ECOK1_2147 or ECOK1_2146